# CCR2-CXCR4 complex

Organism: Homo sapiens
Source: CORUM
Cell line: HEK293 cells
Purification: bioluminescence resonance energy transfer
Reference: PMID 25053617

CXCR4 and CCR2 can assemble as homo- and heterooligomers, forming at least tetramers. MCP-1 promoted the engagement of G(alpha)i1, G(alpha)13, G(alpha)z, and beta-arrestin2 to the heterooligomer, resulting in calcium signaling that was synergistically potentiated on coactivation of CCR2 and CXCR4, demonstrating that complexes larger than dimers reach the cell surface as functional units. A mutation of CXCR4 (N119K), which prevents Gi activation, also affects the CCR2-promoted engagement of G(alpha)i1 and beta-arrestin2 by the heterooligomer, supporting the occurrence of transprotomer regulation (PMID: 25053617).

Subunits (2):
- CCR2 (C-C motif chemokine receptor 2): C-C chemokine receptor type 2
- CXCR4 (C-X-C motif chemokine receptor 4): C-X-C chemokine receptor type 4

Functions: chemotaxis; inflammatory response; immune response; G protein-coupled receptor signaling pathway; regulation of calcium-mediated signaling; chemokine-mediated signaling pathway
Drugs: In T cells and monocytes that negative binding cooperativity takes place between the binding pockets of the receptors, demonstrating their functional interaction in leukocytes. Specific antagonists of one receptor (TAK-779 or AMD3100) lead to functional cross-inhibition of the others. Using the air pouch model in mice, the study shows that the CCR2 and CCR5 antagonist TAK-779 inhibits cell recruitment promoted by the CXCR4 agonist SDF-1 alpha, demonstrating that cross-inhibition by antagonists also occurs in vivo. Thus, antagonists of the therapeutically important chemokine receptors regulate the functional properties of other receptors to which they do not bind directly with important implications for the use of these agents in vivo (PMID: 19758998).
